Hypothetical biosynthetic pathway for the pyrrolomycins produced by A
Cloning and Characterization of the Pyrrolomycin Biosynthetic Gene Clusters from Actinosporangium vitaminophilum ATCC 31673 and Streptomyces sp. Strain UC 11065 . Xiujun Zhang, et al. Antimicrob Agents Chemother. 2007 Mar;51(3):946-957. PMC1803119, F1

Hypothetical biosynthetic pathway for the pyrrolomycins produced by A. vitaminophilum, Streptomyces fumanus, and Streptomyces sp. strain UC 11065.
